Fnbp1 (MGI:MGI:109606)
Organism: Mus musculus
Type: Gene Ontology causal activity model

Annotated activities:
- Fnbp1 has protein binding; input Fmn1 [physical interaction: PMID 8605874]